A drug group

Class
  Cardiovascular agent
  DG01925  Renin-angiotensin system inhibitor
  DG01501  Angiotensin-converting enzyme inhibitor
  DG03231  Antihypertensive
  DG01501  Angiotensin-converting enzyme inhibitor

The drug group described above: Perindopril
KEGG drug group DG00337

Members
  D03753  Perindopril (USAN/INN)
  D00624  Perindopril erbumine (JAN/USP)  <JP/US>
  D11580  Perindopril arginine

Comment
  ATC code: C09AA04
